Recon 2: Butanoate metabolism
Organism: Homo sapiens
3 reactions and 9 genes.

1. acyl-CoA dehydrogenase (butanoyl-CoA), mitochondrial (ACOAD1fm), EC 1.3.99.2
   Flavin adenine dinucleotide oxidized + Butanoyl-CoA → crotonoyl-CoA(4-) + Flavin adenine dinucleotide reduced  (mitochondrion)
   Genes: (ACAD10) or (ACADSB) or (ACADS) or (ACADM) or (ACAD11) or (ACAD8) or (ACAD9)
   Evidence: PMID 2565344
   Note: Assume NAD/NADH as acceptors Lumped long-chain acyl-CoA dehydrogenase (EC 1.3.99.13) This reaction is therefore equilivalent to trans-2-enoyl-CoA reductase (NAD) (EC 1.3.1.44)

2. 3-hydroxybutyryl-CoA dehydratase, mitochondrial (3HBCDm), EC 4.2.1.55
   Water + crotonoyl-CoA(4-) ⇌ (R)-3-hydroxybutanoyl-CoA(4-)  (mitochondrion)
   Genes: ECHDC2
   Evidence: PMID 9073515
   Note: NCD. rat gene that is homologous to the human gene encodes for this activity

3. (R)-3-Hydroxybutanoate:NAD+ oxidoreductase (BDHm), EC 1.1.1.30
   Nicotinamide adenine dinucleotide + (R)-3-hydroxybutyrate ⇌ proton + Nicotinamide adenine dinucleotide - reduced + acetoacetate  (mitochondrion)
   Genes: (BDH1) or (BDH1) or (BDH1)
   Evidence: PMID 1639787, 8679568